Organism: Homo sapiens
Source: ICELLNET v2

Ligand -> receptor pairs (+ joins subunits):
- COL3A1 -> ADGRG1 (PMID 28968187, 21768377)
- COL4A1 -> ADGRG6 (PMID 28968187, 25118328)
- COL4A2 -> ADGRG6 (PMID 28968187, 25118328)
- COL4A3 -> ADGRG6 (PMID 28968187, 25118328)
- COL4A4 -> ADGRG6 (PMID 28968187, 25118328)
- COL4A5 -> ADGRG6 (PMID 28968187, 25118328)
- COL4A6 -> ADGRG6 (PMID 28968187, 25118328)
- LAMA2 -> ADGRG6 (PMID 28968187, 25695270)

Ligand-side genes: COL3A1 (Collagen alpha-1(III) chain); COL4A1 (Collagen alpha-1(IV) chain); COL4A2 (Collagen alpha-2(IV) chain); COL4A3 (Collagen alpha-3(IV) chain); COL4A4 (Collagen alpha-4(IV) chain); COL4A5 (Collagen alpha-5(IV) chain); COL4A6 (Collagen alpha-6(IV) chain); LAMA2 (Laminin subunit alpha-2)
Receptor genes: ADGRG1 (Adhesion G protein-coupled receptor G1); ADGRG6 (Adhesion G protein-coupled receptor G6)

Signalling family: ECM interaction: Adhesion GPCR